Relations of Homo sapiens PCDHA10 in Comparative Toxicogenomics Database, through Pathway Commons

PCDHA10 is affected by aflatoxin B1 [PMID 27153756]; amosite asbestos [PMID 29626692]; butanal [PMID 30002397]; crocidolite asbestos [PMID 29626692]; heptanal [PMID 30002397]; hexanal [PMID 30002397]; nonanal [PMID 30002397]; octanal [PMID 30002397]; pentanal [PMID 30002397]; propanal [PMID 30002397]; valproic acid [PMID 29154799].